p-Methoxycinnamaldehyde
KEGG compound C10475
Also called: 4-Methoxycinnamaldehyde

Properties:
Formula: C10H10O2
Exact mass: 162.0681
Mol weight: 162.18

Cross-references:
CAS: 1963-36-6
PubChem: 12658
KNApSAcK: C00002757
NIKKAJI: J199.786F
